Pathway figure: Gonadotropin releasing hormone (GnRH) receptor signal transduction in endometrial cancer (EC)
Paper: The Role of Gonadotropin-Releasing Hormone (GnRH) in Endometrial Cancer. Günter Emons, et al. Cells. 2021 Feb;10(2):292. PMC7912811, F1
Candidate Homo sapiens genes, from OCR of the figure and alias matching: TAM, EGF, EGFR, SRC, GRB2, JUND, SRF, FOS

Caption: Gonadotropin releasing hormone (GnRH) receptor signal transduction in endometrial cancer (EC). Binding of GnRH-I and GnRH-I agonists causes G-protein αi-mediated activation of phospho-tyrosine phosphatase (PTP), resulting in dephosphorylated EGF-receptor (EGF-R) and inhibition of EGF-R signal transduction through the ERK1/2 or the PI3K/AKT pathway leading to a reduction of proliferation. GnRH-induced activation of PTP also inhibits the signaling cascade of G-protein coupled estrogen receptor (GPER) and estrogen receptor α (ERα) through transactivation of EGF-R. In addition, GnRH induces activation of NFκB to reduce and FAS-ligand to increase apoptosis. Finally, GnRH agonists activate the JNK/AP-1 pathway, resulting in an increased G0/1 phase of the cell cycle and decreased DNA-synthesis. Akt, protein kinase B (PKB). AP-1, activator protein-1. E2, estradiol. EGF, epidermal growth factor. ERK1/2, p44/42 mitogen-activated protein (MAP) kinase. FAS, Fas receptor. FasL, Fas ligand. GDP, guanosindiphosphate. GRB2, growth factor receptor-bound protein 2. GTP, guanosintriphosphate. HB-EGF, heparin-binding EGF-like growth factor. JNK, c-Jun N-terminale kinase. JunD, transcription factor JunD. MEK, mitogen-activated protein kinase kinase (MAP2K). MMP, matrix metalloproteinase. NFkB, nucleus factor kB. PI3K, phosphoinositide 3-kinase. RAS, G-protein rat sarcoma. SOS, guanine nucleotide exchange factor ”son of sevenless“. SRE, serum response element. Src, tyrosine kinase cellular sarcoma. SRF, serum response factor. TAM, tamoxifen.
